# FGFR3 (fibroblast growth factor receptor 3)

Organism: Homo sapiens
Source: PhosphoSitePlus regulatory sites

Modified sites with a known effect (4):
- Y577 phosphorylation: RRPPGLDySFDTCKP | domain PK_Tyr_Ser-Thr | process: cell growth, altered | PMID 11294897
- Y724 phosphorylation: ANCTHDLyMIMRECW | domain PK_Tyr_Ser-Thr | function: molecular association, regulation; phosphorylation; enzymatic activity, induced | process: transcription, altered; cell growth, altered | protein binding: SH2-B-beta (induced) | note: stimulates phosphorylation of Shp2, MAPK, Stat1 and Stat3, activates PI3K; stimulates the transforming activity of FGFR3 | PMID 11294897; 11827956
- Y760 phosphorylation: TVTSTDEyLDLSAPF | function: molecular association, regulation; enzymatic activity, induced | process: cell growth, altered | protein binding: SH2-B-beta (induced) | PMID 11294897; 11827956
- Y770 phosphorylation: LSAPFEQySPGGQDT | process: cell growth, altered | note: Y770F  mutation increases the transforming activity of FGFR3 | PMID 11294897

Protein type: EC 2.7.10.1; KINASE; Kinase, protein; Membrane protein, integral; Protein kinase, TK; Protein kinase, tyrosine (receptor)
UniProt: P22607
